Curated chemical-gene interactions, Comparative Toxicogenomics Database
Organism: Rattus norvegicus

The compound results in decreased activity of protein:
- Abcb11 (PMID 15618715)

Compound: Cloxacillin (MeSH D003023)
